Gastrointestinal Stromal Tumors
Organism: Homo sapiens
Source: DisGeNet, disease

Members (51):
- B9D1, BOC, BRAF, C2CD3, CC2D2A, CD3E, CDH1, CDON, CTNNA1, DISP1, DMD, DYRK2, ELP4, FOXF1, GLI1, GLI2, GLI3, GLIS2, HHAT, HHIP, HIPK1, HIPK2, IFT172, IFT52, IFT88, IHH, KIF3A, KIT, KRAS, NDST1, NME7, NPC1, PDGFRA, PTCH1, PTCH2, RAB23, RB1, RHOA, RPL24, SALL3, SDHA, SDHB, SDHC, SMO, STK36, SUFU, TGFBR2, TMEM17, TMEM231, TULP3
- ZBTB11